Text mining of the figure suggests these Homo sapiens genes: MTOR, RHEB, PTEN

Caption: Potential for using mTOR in PD treatment. (a) Inhibition of mTOR signaling, through pharmacological blockade of mTOR or reduction of Rhes, provides a better stage for the L-DOPA therapy of PD. (b) The induction of autophagy by either mTOR-dependent or -independent pathway, enhances the degradation of toxic α-synuclein to alleviate the symptoms of PD. (c) Activation of Akt or Rheb, specific ablation of PTEN or overexpression of miR-7 and miR-153 could increase mTOR signaling to prevent neuron cell death. Furthermore, a balance between activation of mTOR signaling and enhancement of autophagy needs to be accurately managed in the treatment of PD. Abbreviations: PD, Parkinson's disease; Rhes, Ras homolog enriched in striatum; Rheb, Ras homolog enriched in brain; miR, MicroRNA.
Paper: Balancing mTOR Signaling and Autophagy in the Treatment of Parkinson’s Disease. Zhou Zhu, et al. Int J Mol Sci. 2019 Feb;20(3):728. PMC6387269, F3
Pathway figure: For using mTOR in PD treatment
